# CCR7
Class: G protein-coupled receptor
Family: Chemokine receptors
Genes: human CCR7; mouse Ccr7; rat Ccr7

Ligands:
1. Endogenous: CCL19 [CCL19] (agonist; pKd 10.0; human; PMID 10512740)
2. Endogenous: CCL19 [CCL19] (agonist, selective; pIC50 7.7-9.0; human; PMID 9153236, 9507024, 16904643)
3. Endogenous: CCL19 [Ccl19] (agonist; mouse; PMID 11148224)
4. Endogenous: CCL21 [CCL21] (agonist, selective; pIC50 9.3; human; PMID 9507024)
5. Endogenous: Ccl21a [Ccl21a] (agonist; mouse; PMID 11148224)
6. Endogenous: Ccl21b [Ccl21b] (agonist; mouse; PMID 11148224)
7. Ccl21b [Ccl21b] (agonist; pKd 9.9; human; PMID 10512740)
8. Ccl21b [Ccl21b] (agonist; pIC50 8.3; human; PMID 16904643)
9. [125I]CCL19 (human) (agonist; human)
10. [125I]CCL21 (human) (agonist; human; PMID 10201891)